CHD8 (chromodomain helicase DNA binding protein 8)
Homo sapiens, OmniPath curated transcription factor targets

Targets, with the resources that list them (15):
- TYMS (thymidylate synthetase): SIGNOR, TRRUST; PMID 19255092
- SOX7 (SRY-box transcription factor 7): SIGNOR; PMID 32839322
- MYC (MYC proto-oncogene, bHLH transcription factor): TRRUST; PMID 16949368
- ASCL1 (achaete-scute family bHLH transcription factor 1): SIGNOR; PMID 32839322
- DCX (doublecortin): SIGNOR; PMID 32839322
- SOX11 (SRY-box transcription factor 11): SIGNOR; PMID 32839322
- NEFM (neurofilament medium chain): SIGNOR; PMID 32839322
- HOXA2 (homeobox A2): TRRUST; PMID 20085832
- MAP2 (microtubule associated protein 2): SIGNOR; PMID 32839322
- SOX3 (SRY-box transcription factor 3): SIGNOR; PMID 32839322
- SOX2 (SRY-box transcription factor 2): SIGNOR; PMID 32839322
- NEUROG1 (neurogenin 1): SIGNOR; PMID 32839322
- NEUROD4 (neuronal differentiation 4): SIGNOR; PMID 32839322
- BRCA1 (BRCA1 DNA repair associated): TRRUST; PMID 16949368
- CCNE2 (cyclin E2): SIGNOR, TRRUST; PMID 19255092
